Left side:
- bisphenol A: CHEBI:33216; formula C15H16O2, charge 0; SMILES CC(C)(c1ccc(O)cc1)c1ccc(O)cc1
- 3'-phosphoadenylyl sulfate [3'-phosphonato-5'-adenylyl sulfate(4−)]: CHEBI:58339; formula C10H11N5O13P2S, charge -4; SMILES Nc1ncnc2c1ncn2[C@@H]1O[C@H](COP(=O)([O-])OS(=O)(=O)[O-])[C@@H](OP(=O)([O-])[O-])[C@H]1O
Right side:
- bisphenyl A sulfate [bisphenol A sulfate(1−)]: CHEBI:167171; formula C15H15O5S, charge -1; SMILES CC(C)(c1ccc(O)cc1)c1ccc(OS(=O)(=O)[O-])cc1
- adenosine 3',5'-bisphosphate [adenosine 3',5'-bismonophosphate(4−)]: CHEBI:58343; formula C10H11N5O10P2, charge -4; SMILES Nc1ncnc2c1ncn2[C@@H]1O[C@H](COP(=O)([O-])[O-])[C@@H](OP(=O)([O-])[O-])[C@H]1O
- H(+) [hydron]: CHEBI:15378; formula H, charge 1; SMILES [H+]
Reaction SMILES (left to right): CC(C)(C1=CC=C(O)C=C1)C1=CC=C(O)C=C1.NC1=NC=NC2=C1N=CN2[C@@H]1O[C@H](COP(=O)([O-])OS(=O)(=O)[O-])[C@@H](OP(=O)([O-])[O-])[C@H]1O>>CC(C)(C1=CC=C(O)C=C1)C1=CC=C(OS(=O)(=O)[O-])C=C1.NC1=NC=NC2=C1N=CN2[C@@H]1O[C@H](COP(=O)([O-])[O-])[C@@H](OP(=O)([O-])[O-])[C@H]1O.[H+]
Status: approved, chemically balanced.

Enzymes curated in Swiss-Prot (3 proteins, 3 organisms):
- Caenorhabditis elegans: ssu-1, Sulfotransferase ssu-1 (Q9U2Z2; experimental; PMID:16567400)
- Homo sapiens (Human): SULT1C4, Sulfotransferase 1C4 (O75897; physiological direction left-to-right; experimental; PMID:28222028)
- Macaca fascicularis (Crab-eating macaque) (Cynomolgus monkey): SULT1C4, Sulfotransferase 1C4 (A0A2K5X3B6; physiological direction left-to-right; by similarity)

Literature: PMID:16567400

These participants make up RHEA:66580: bisphenol A + 3'-phosphoadenylyl sulfate = bisphenyl A sulfate + adenosine 3',5'-bisphosphate + H(+)
Gene Ontology function: GO:0004062 aryl sulfotransferase activity
Specific form of: a phenol + 3'-phosphoadenylyl sulfate = an aryl sulfate + adenosine 3',5'-bisphosphate + H(+) (RHEA:12164)
